Organism: Sus scrofa (Pig)

Member: tRNA wybutosine-synthesizing protein 3 homolog, gene TYW3, UniProt Q19QT9, EC 2.1.1.282
  4-demethyl-7-[(3S)-3-amino-3-carboxypropyl]wyosine(37) in tRNA(Phe) + S-adenosyl-L-methionine => 7-[(3S)-3-amino-3-carboxypropyl]wyosine(37) in tRNA(Phe) + S-adenosyl-L-homocysteine + H(+) [RHEA:36635]

Pathway: wybutosine-tRNA(Phe) biosynthesis (trna modification) in Sus scrofa (Pig).
